GUCY1A1 (Homo sapiens): relations recorded in Comparative Toxicogenomics Database
Gene-to-gene relations here were derived automatically, often by joining two papers through a shared chemical. They need not mean that one gene acts on the other.

GUCY1A1 catalyses a step that precedes the step catalysed by ABCC4 [PMID 1352257, 7601467, 7761400, 7777544, 7954658, 8838319 and 17 more].
GUCY1A1 controls consumption of GTP [PMID 22171090].
GUCY1A1 controls production of 3',5'-cyclic GMP [PMID 1356371, 7777544, 7983048, 9119368, 10037746, 19089323 and 3 more].
GUCY1A1 has its expression controlled by AR [PMID 16020662]; BMP4 [PMID 34480604]; EGF [PMID 34480604]; FGF1 [PMID 34480604]; FGF2 [PMID 34480604]; FGF9 [PMID 34480604]; HGF [PMID 34480604]; INHBA [PMID 34480604]; NOG [PMID 27188386]; PPARA [PMID 19710929]; TGFB1 [PMID 30165855]; WNT3A [PMID 34480604].
GUCY1A1 has its state changed by ABCC2 [PMID 29681089]; AGT [PMID 29084084]; ATP7B [PMID 15878710, 19888908, 22171090]; BDNF [PMID 17172126]; CAV1 [PMID 18296501]; CD28 [PMID 14607919]; CPD [PMID 21688280]; CPS1 [PMID 14718356]; CSF1 [PMID 8193360]; CSF1R [PMID 7884313]; CSF2 [PMID 8193360]; CXCL8 [PMID 25435355, 28238931]; CYP2E1 [PMID 18845238]; DDAH2 [PMID 32135237]; EDN1 [PMID 11187978]; ESR1 [PMID 18296501]; F2 [PMID 2125206, 8408661, 22171090, 22244921]; FUT2 [PMID 18776911, 22171090]; GCLM [PMID 12975258]; HLA-DRB1 [PMID 17075829]; HMOX1 [PMID 20888885]; HSPA1A [PMID 25435355, 31730894]; IFNG [PMID 10205001, 11161985, 11520904, 11529938, 11907163, 12244038 and 10 more]; IL1A [PMID 16968468]; IL1B [PMID 7519435, 8903404, 8982730, 9312173, 9576743, 9698594 and 21 more].
GUCY1A1 has its state changed by IL4 [PMID 12115740]; IL5 [PMID 18206661]; IL6 [PMID 22171090, 24576911]; INS [PMID 16373398, 23504962, 28951307]; KNG1 [PMID 10535458, 12672649]; LEP [PMID 9312173, 10965932, 22171090]; NOS1 [PMID 7526779, 8782602, 9173876, 10206825, 10956627, 11463332 and 7 more]; NOS2 [PMID 7526779, 8782602, 8975779, 9173876, 9288130, 9706149 and 68 more]; NOS3 [PMID 7526779, 8782602, 9173876, 10956627, 11463332, 11740345 and 20 more]; NOX5 [PMID 18556569]; NQO1 [PMID 17490654]; PIK3CA [PMID 25601987]; PPARG [PMID 16527820]; PRKAA1 [PMID 20580385]; PRL [PMID 21688280]; PTGS2 [PMID 21300668]; SLC11A2 [PMID 22171090, 23764342]; SLC30A10 [PMID 22171090, 22926781, 24576911, 26628504, 28860195]; SLC39A14 [PMID 22171090, 24576911, 28860195]; SLC40A1 [PMID 22171090, 22178646]; SLC7A7 [PMID 11544277]; SOD1 [PMID 12489993]; SOD2 [PMID 11929863, 20110409, 23964924]; SRC [PMID 18296501]; TF [PMID 8782865, 22171090].
GUCY1A1 has its state changed by TNF [PMID 12723939, 16492401, 16754782, 16968468, 17026986, 17157857 and 6 more]; TRPV6 [PMID 21146870, 22171090]; XDH [PMID 20888885].
GUCY1A1 is affected by 17beta-estradiol [PMID 30165855, 31614463]; 17beta-hydroxy-5alpha-androstan-3-one [PMID 29581250]; 2-methylcholine [PMID 21179406]; 3,3',5,5'-tetrabromobisphenol A [PMID 35321852]; CHIR 99021 [PMID 34480604]; Copper [PMID 20971185]; L-ascorbic acid [PMID 34480604]; L-ascorbic acid 2-phosphate [PMID 34480604]; Manganese [PMID 22171090]; NONOate(1-) [PMID 22171090]; S-(1,2-dichlorovinyl)-L-cysteine [PMID 35811015]; XAV939 [PMID 34480604]; all-trans-retinoic acid [PMID 21934132, 23724009]; aristolochic acid A [PMID 33212167]; arotinoid acid [PMID 34480604]; atrazine [PMID 22378314]; benzo[a]pyrene [PMID 25435355, 27901495]; calcitriol [PMID 26485663]; cinaciguat [PMID 15878710, 19466990, 22171090]; cortisol [PMID 34480604]; cyanocob(III)alamin [PMID 22171090]; cyclosporin A [PMID 20106945]; cytarabine [PMID 21198554]; disodium selenite [PMID 18175754]; dorsomorphin [PMID 27188386].
GUCY1A1 is affected by doxorubicin [PMID 29803840]; entinostat [PMID 27188386]; folic acid [PMID 21867686]; formaldehyde [PMID 23649840]; hydroxocobalamin [PMID 22171090]; lificiguat [PMID 11744065]; lipopolysaccharide [PMID 35811015]; nickel atom [PMID 25583101]; nitric oxide; panobinostat [PMID 26733615]; phenylmercury acetate [PMID 26272509, 27188386]; pirinixic acid [PMID 19710929]; polysorbate [PMID 22171090]; potassium hexacyanoferrate(3-) [PMID 22171090]; protoporphyrin [PMID 15878710, 22171090]; taurine [PMID 16579726]; valproic acid [PMID 23179753, 23665938, 24383497, 26272509, 27188386].
GUCY1A1 is in a complex with GUCY1B1 [PMID 1683630, 2466984, 14681455, 23505436].